Curated chemical-gene interactions, Comparative Toxicogenomics Database (part 6 of 8)
Organism: Mus musculus

- [lard co-treated with the compound co-treated with Dietary Sucrose co-treated with Fructose co-treated with Glucose co-treated with Herbicides] results in increased expression of PCSK9 mRNA (PMID 37567420)
- [lard co-treated with the compound co-treated with Dietary Sucrose co-treated with Fructose co-treated with Glucose] results in decreased expression of PDE11A mRNA (PMID 37567420)
- [lard co-treated with the compound co-treated with Dietary Sucrose co-treated with Fructose co-treated with Glucose] results in decreased expression of PDK4 mRNA (PMID 37567420)
- [lard co-treated with the compound co-treated with Dietary Sucrose co-treated with Fructose co-treated with Glucose] results in increased expression of PEG10 mRNA (PMID 37567420)
- [lard co-treated with the compound co-treated with Dietary Sucrose co-treated with Fructose co-treated with Glucose co-treated with 2,4-Dichlorophenoxyacetic Acid] results in increased expression of PENK mRNA (PMID 37567420)
- [lard co-treated with the compound co-treated with Dietary Sucrose co-treated with Fructose co-treated with Glucose] results in decreased expression of PENK mRNA (PMID 37567420)
- [lard co-treated with the compound co-treated with Dietary Sucrose co-treated with Fructose co-treated with Glucose co-treated with 2,4-Dichlorophenoxyacetic Acid] results in decreased expression of PER3 mRNA (PMID 37567420)
- [lard co-treated with the compound co-treated with Dietary Sucrose co-treated with Fructose co-treated with Glucose co-treated with Herbicides] results in increased expression of PHF11 mRNA (PMID 37567420)
- [lard co-treated with the compound co-treated with Dietary Sucrose co-treated with Fructose co-treated with Glucose co-treated with Glyphosate] results in increased expression of PHF11A mRNA (PMID 37567420)
- [lard co-treated with the compound co-treated with Dietary Sucrose co-treated with Fructose co-treated with Glucose co-treated with Glyphosate] results in increased expression of PHF11B mRNA (PMID 37567420)
- [lard co-treated with the compound co-treated with Dietary Sucrose co-treated with Fructose co-treated with Glucose] results in decreased expression of PHF19 mRNA (PMID 37567420)
- [lard co-treated with the compound co-treated with Dietary Sucrose co-treated with Fructose co-treated with Glucose co-treated with 2,4-Dichlorophenoxyacetic Acid] results in increased expression of PHGDH mRNA (PMID 37567420)
- [lard co-treated with the compound co-treated with Dietary Sucrose co-treated with Fructose co-treated with Glucose] results in decreased expression of PHXR4 mRNA (PMID 37567420)
- [lard co-treated with the compound co-treated with Dietary Sucrose co-treated with Fructose co-treated with Glucose] results in increased expression of PI16 mRNA (PMID 37567420)
- [lard co-treated with the compound co-treated with Dietary Sucrose co-treated with Fructose co-treated with Glucose] results in increased expression of PIANP mRNA (PMID 37567420)
- [lard co-treated with the compound co-treated with Dietary Sucrose co-treated with Fructose co-treated with Glucose co-treated with 2,4-Dichlorophenoxyacetic Acid] results in increased expression of PILRB2 mRNA (PMID 37567420)
- [lard co-treated with the compound co-treated with Dietary Sucrose co-treated with Fructose co-treated with Glucose co-treated with Glyphosate] results in increased expression of PIMREG mRNA (PMID 37567420)
- [lard co-treated with the compound co-treated with Dietary Sucrose co-treated with Fructose co-treated with Glucose co-treated with Herbicides] results in increased expression of PIN4-PS mRNA (PMID 37567420)
- [lard co-treated with the compound co-treated with Dietary Sucrose co-treated with Fructose co-treated with Glucose] results in decreased expression of PJVK mRNA (PMID 37567420)
- [lard co-treated with the compound co-treated with Dietary Sucrose co-treated with Fructose co-treated with Glucose] results in increased expression of PLA2G12B mRNA (PMID 37567420)
- [lard co-treated with the compound co-treated with Dietary Sucrose co-treated with Fructose co-treated with Glucose co-treated with Herbicides] results in increased expression of PLATR7 mRNA (PMID 37567420)
- [lard co-treated with the compound co-treated with Dietary Sucrose co-treated with Fructose co-treated with Glucose] results in decreased expression of PLG mRNA (PMID 37567420)
- [lard co-treated with the compound co-treated with Dietary Sucrose co-treated with Fructose co-treated with Glucose] results in increased expression of PLIN1 mRNA (PMID 37567420)
- [lard co-treated with the compound co-treated with Dietary Sucrose co-treated with Fructose co-treated with Glucose co-treated with 2,4-Dichlorophenoxyacetic Acid] results in increased expression of PLXDC1 mRNA (PMID 37567420)
- [lard co-treated with the compound co-treated with Dietary Sucrose co-treated with Fructose co-treated with Glucose co-treated with Glyphosate] results in increased expression of PLXNA4OS1 mRNA (PMID 37567420)
- [lard co-treated with the compound co-treated with Dietary Sucrose co-treated with Fructose co-treated with Glucose co-treated with 2,4-Dichlorophenoxyacetic Acid] results in decreased expression of PNPLA3 mRNA (PMID 37567420)
- [lard co-treated with the compound co-treated with Dietary Sucrose co-treated with Fructose co-treated with Glucose co-treated with Glyphosate] results in increased expression of POPDC3 mRNA (PMID 37567420)
- [lard co-treated with the compound co-treated with Dietary Sucrose co-treated with Fructose co-treated with Glucose] results in decreased expression of POU4F1 mRNA (PMID 37567420)
- [the compound co-treated with Sodium Cholate] results in decreased expression of PPARA protein (PMID 27394961)
- [Dietary Fats co-treated with the compound] results in decreased expression of PPARA mRNA (PMID 20835264)
- [Dietary Fats co-treated with the compound] results in decreased expression of PPARA protein (PMID 20835264)
- Plant Preparations inhibits the reaction [the compound results in increased expression of PPARA mRNA] (PMID 23900008)
- PPARA protein affects the reaction [the compound results in decreased expression of SOD1 mRNA] (PMID 30341732)
- PPARA protein affects the susceptibility to the compound (PMID 30341732)
- Simvastatin inhibits the reaction [[Dietary Fats co-treated with the compound] results in decreased expression of PPARA mRNA] (PMID 20835264)
- Simvastatin inhibits the reaction [[Dietary Fats co-treated with the compound] results in decreased expression of PPARA protein] (PMID 20835264)
- [the compound co-treated with Dietary Fats] results in increased expression of PPARG protein (PMID 30208301)
- [Dietary Fats co-treated with the compound co-treated with Dietary Sucrose co-treated with Fructose co-treated with Ethanol] results in increased expression of PPARG mRNA (PMID 37271273)
- [Dietary Fats co-treated with the compound co-treated with Dietary Sucrose co-treated with Fructose co-treated with Ethanol] results in increased expression of PPARG protein (PMID 37271273)
- [Dietary Fats co-treated with the compound co-treated with Dietary Sucrose co-treated with Fructose] results in increased expression of PPARG mRNA (PMID 37271273)
- [Dietary Fats co-treated with the compound] results in decreased expression of PPARG mRNA (PMID 20835264)
- [Dietary Fats co-treated with the compound] results in decreased expression of PPARG protein (PMID 20835264)
- [Plant Extracts co-treated with the compound co-treated with Dietary Fats] affects the expression of PPARG mRNA (PMID 32923658)
- Simvastatin inhibits the reaction [[Dietary Fats co-treated with the compound] results in decreased expression of PPARG mRNA] (PMID 20835264)
- Simvastatin inhibits the reaction [[Dietary Fats co-treated with the compound] results in decreased expression of PPARG protein] (PMID 20835264)
- trigonelline inhibits the reaction [[the compound co-treated with Dietary Fats] results in increased expression of PPARG protein] (PMID 30208301)
- the compound deficiency promotes the reaction [SREBF2 protein binds to PPARGC1A protein] (PMID 20926756)
- [lard co-treated with the compound co-treated with Dietary Sucrose co-treated with Fructose co-treated with Glucose co-treated with Herbicides] results in decreased expression of PRLR mRNA (PMID 37567420)
- [lard co-treated with the compound co-treated with Dietary Sucrose co-treated with Fructose co-treated with Glucose co-treated with 2,4-Dichlorophenoxyacetic Acid] results in increased expression of PROK1 mRNA (PMID 37567420)
- [lard co-treated with the compound co-treated with Dietary Sucrose co-treated with Fructose co-treated with Glucose] results in decreased expression of PROK1 mRNA (PMID 37567420)
- [lard co-treated with the compound co-treated with Dietary Sucrose co-treated with Fructose co-treated with Glucose] results in increased expression of PRR11 mRNA (PMID 37567420)
- [lard co-treated with the compound co-treated with Dietary Sucrose co-treated with Fructose co-treated with Glucose] results in increased expression of PRR32 mRNA (PMID 37567420)
- [lard co-treated with the compound co-treated with Dietary Sucrose co-treated with Fructose co-treated with Glucose co-treated with 2,4-Dichlorophenoxyacetic Acid] results in increased expression of PRR33 mRNA (PMID 37567420)
- [lard co-treated with the compound co-treated with Dietary Sucrose co-treated with Fructose co-treated with Glucose] results in decreased expression of PRRG4 mRNA (PMID 37567420)
- [lard co-treated with the compound co-treated with Dietary Sucrose co-treated with Fructose co-treated with Glucose] results in decreased expression of PRRT3 mRNA (PMID 37567420)
- [lard co-treated with the compound co-treated with Dietary Sucrose co-treated with Fructose co-treated with Glucose] results in increased expression of PRSS30 mRNA (PMID 37567420)
- [lard co-treated with the compound co-treated with Dietary Sucrose co-treated with Fructose co-treated with Glucose co-treated with Herbicides] results in decreased expression of PRTN3 mRNA (PMID 37567420)
- [lard co-treated with the compound co-treated with Dietary Sucrose co-treated with Fructose co-treated with Glucose] results in increased expression of PSD2 mRNA (PMID 37567420)
- [lard co-treated with the compound co-treated with Dietary Sucrose co-treated with Fructose co-treated with Glucose co-treated with Glyphosate] results in increased expression of PSMB10 mRNA (PMID 37567420)
- [lard co-treated with the compound co-treated with Dietary Sucrose co-treated with Fructose co-treated with Glucose co-treated with Glyphosate] results in increased expression of PSMB8 mRNA (PMID 37567420)
- [lard co-treated with the compound co-treated with Dietary Sucrose co-treated with Fructose co-treated with Glucose co-treated with Herbicides] results in decreased expression of PSORS1C2 mRNA (PMID 37567420)
- [lard co-treated with the compound co-treated with Dietary Sucrose co-treated with Fructose co-treated with Glucose co-treated with Glyphosate] results in increased expression of PTAFR mRNA (PMID 37567420)
- [lard co-treated with the compound co-treated with Dietary Sucrose co-treated with Fructose co-treated with Glucose co-treated with Glyphosate] results in increased expression of PTPN7 mRNA (PMID 37567420)
- [lard co-treated with the compound co-treated with Dietary Sucrose co-treated with Fructose co-treated with Glucose co-treated with Herbicides] results in increased expression of PTPRH mRNA (PMID 37567420)
- [lard co-treated with the compound co-treated with Dietary Sucrose co-treated with Fructose co-treated with Glucose co-treated with Herbicides] results in increased expression of PZP mRNA (PMID 37567420)
- [lard co-treated with the compound co-treated with Dietary Sucrose co-treated with Fructose co-treated with Glucose co-treated with 2,4-Dichlorophenoxyacetic Acid] results in decreased expression of R3HDML mRNA (PMID 37567420)
- [lard co-treated with the compound co-treated with Dietary Sucrose co-treated with Fructose co-treated with Glucose co-treated with Herbicides] results in increased expression of RAB42 mRNA (PMID 37567420)
- [lard co-treated with the compound co-treated with Dietary Sucrose co-treated with Fructose co-treated with Glucose co-treated with Glyphosate] results in increased expression of RAD51B mRNA (PMID 37567420)
- [lard co-treated with the compound co-treated with Dietary Sucrose co-treated with Fructose co-treated with Glucose] results in decreased expression of RANBP17 mRNA (PMID 37567420)
- [the compound co-treated with Sodium Cholate] results in increased expression of RARA protein (PMID 27394961)
- [lard co-treated with the compound co-treated with Dietary Sucrose co-treated with Fructose co-treated with Glucose] results in increased expression of RARRES2 mRNA (PMID 37567420)
- [lard co-treated with the compound co-treated with Dietary Sucrose co-treated with Fructose co-treated with Glucose co-treated with 2,4-Dichlorophenoxyacetic Acid] results in decreased expression of RASL12 mRNA (PMID 37567420)
- [lard co-treated with the compound co-treated with Dietary Sucrose co-treated with Fructose co-treated with Glucose] results in increased expression of RASL12 mRNA (PMID 37567420)
- [lard co-treated with the compound co-treated with Dietary Sucrose co-treated with Fructose co-treated with Glucose co-treated with Herbicides] results in increased expression of RBM3OS mRNA (PMID 37567420)
- [lard co-treated with the compound co-treated with Dietary Sucrose co-treated with Fructose co-treated with Glucose co-treated with 2,4-Dichlorophenoxyacetic Acid] results in increased expression of RBPJL mRNA (PMID 37567420)
- [lard co-treated with the compound co-treated with Dietary Sucrose co-treated with Fructose co-treated with Glucose co-treated with 2,4-Dichlorophenoxyacetic Acid] results in decreased expression of RD3 mRNA (PMID 37567420)
- [lard co-treated with the compound co-treated with Dietary Sucrose co-treated with Fructose co-treated with Glucose co-treated with 2,4-Dichlorophenoxyacetic Acid] results in increased expression of RECQL4 mRNA (PMID 37567420)
- [lard co-treated with the compound co-treated with Dietary Sucrose co-treated with Fructose co-treated with Glucose co-treated with Herbicides] results in increased expression of RETN mRNA (PMID 37567420)
- [lard co-treated with the compound co-treated with Dietary Sucrose co-treated with Fructose co-treated with Glucose co-treated with Herbicides] results in decreased expression of RHD mRNA (PMID 37567420)
- [lard co-treated with the compound co-treated with Dietary Sucrose co-treated with Fructose co-treated with Glucose] results in decreased expression of RHOX6 mRNA (PMID 37567420)
- [lard co-treated with the compound co-treated with Dietary Sucrose co-treated with Fructose co-treated with Glucose co-treated with Glyphosate] results in increased expression of RIBC2 mRNA (PMID 37567420)
- [lard co-treated with the compound co-treated with Dietary Sucrose co-treated with Fructose co-treated with Glucose co-treated with 2,4-Dichlorophenoxyacetic Acid] results in increased expression of RMI2 mRNA (PMID 37567420)
- [lard co-treated with the compound co-treated with Dietary Sucrose co-treated with Fructose co-treated with Glucose] results in decreased expression of RNF180 mRNA (PMID 37567420)
- [lard co-treated with the compound co-treated with Dietary Sucrose co-treated with Fructose co-treated with Glucose] results in decreased expression of RNF24 mRNA (PMID 37567420)
- [lard co-treated with the compound co-treated with Dietary Sucrose co-treated with Fructose co-treated with Glucose co-treated with Herbicides] results in decreased expression of RPL15-PS6 mRNA (PMID 37567420)
- [lard co-treated with the compound co-treated with Dietary Sucrose co-treated with Fructose co-treated with Glucose] results in decreased expression of RPL19-PS3 mRNA (PMID 37567420)
- [lard co-treated with the compound co-treated with Dietary Sucrose co-treated with Fructose co-treated with Glucose] results in increased expression of RPL26-PS6 mRNA (PMID 37567420)
- [lard co-treated with the compound co-treated with Dietary Sucrose co-treated with Fructose co-treated with Glucose] results in decreased expression of RPL9-PS1 mRNA (PMID 37567420)
- [lard co-treated with the compound co-treated with Dietary Sucrose co-treated with Fructose co-treated with Glucose co-treated with Glyphosate] results in decreased expression of RPS11-PS2 mRNA (PMID 37567420)
- [lard co-treated with the compound co-treated with Dietary Sucrose co-treated with Fructose co-treated with Glucose] results in decreased expression of RPS15A-PS4 mRNA (PMID 37567420)
- [lard co-treated with the compound co-treated with Dietary Sucrose co-treated with Fructose co-treated with Glucose] results in increased expression of RPS27A-PS1 mRNA (PMID 37567420)
- [lard co-treated with the compound co-treated with Dietary Sucrose co-treated with Fructose co-treated with Glucose co-treated with 2,4-Dichlorophenoxyacetic Acid] results in decreased expression of RPTN mRNA (PMID 37567420)
- [lard co-treated with the compound co-treated with Dietary Sucrose co-treated with Fructose co-treated with Glucose] results in increased expression of RTN4RL2 mRNA (PMID 37567420)
- [lard co-treated with the compound co-treated with Dietary Sucrose co-treated with Fructose co-treated with Glucose co-treated with Glyphosate] results in increased expression of RTP4 mRNA (PMID 37567420)
- [lard co-treated with the compound co-treated with Dietary Sucrose co-treated with Fructose co-treated with Glucose] results in increased expression of RUBCNL mRNA (PMID 37567420)
- [lard co-treated with the compound co-treated with Dietary Sucrose co-treated with Fructose co-treated with Glucose co-treated with Glyphosate] results in increased expression of RUNX3 mRNA (PMID 37567420)
- [lard co-treated with the compound co-treated with Dietary Sucrose co-treated with Fructose co-treated with Glucose co-treated with Herbicides] results in decreased expression of S100A14 mRNA (PMID 37567420)
- [lard co-treated with the compound co-treated with Dietary Sucrose co-treated with Fructose co-treated with Glucose] results in increased expression of S100A14 mRNA (PMID 37567420)
- [lard co-treated with the compound co-treated with Dietary Sucrose co-treated with Fructose co-treated with Glucose] results in increased expression of S100B mRNA (PMID 37567420)
- [lard co-treated with the compound co-treated with Dietary Sucrose co-treated with Fructose co-treated with Glucose] results in increased expression of SAA4 mRNA (PMID 37567420)
- [lard co-treated with the compound co-treated with Dietary Sucrose co-treated with Fructose co-treated with Glucose] results in increased expression of SAMD15 mRNA (PMID 37567420)
- [lard co-treated with the compound co-treated with Dietary Sucrose co-treated with Fructose co-treated with Glucose co-treated with Glyphosate] results in increased expression of SASH3 mRNA (PMID 37567420)
- [lard co-treated with the compound co-treated with Dietary Sucrose co-treated with Fructose co-treated with Glucose co-treated with 2,4-Dichlorophenoxyacetic Acid] results in decreased expression of SBSN mRNA (PMID 37567420)
- [lard co-treated with the compound co-treated with Dietary Sucrose co-treated with Fructose co-treated with Glucose co-treated with Glyphosate] results in decreased expression of SCAMP4 mRNA (PMID 37567420)
- [lard co-treated with the compound co-treated with Dietary Sucrose co-treated with Fructose co-treated with Glucose co-treated with 2,4-Dichlorophenoxyacetic Acid] results in increased expression of SCARNA17 mRNA (PMID 37567420)
- [lard co-treated with the compound co-treated with Dietary Sucrose co-treated with Fructose co-treated with Glucose co-treated with Glyphosate] results in increased expression of SCGB2B25-PS mRNA (PMID 37567420)
- [lard co-treated with the compound co-treated with Dietary Sucrose co-treated with Fructose co-treated with Glucose] results in decreased expression of SCN4A mRNA (PMID 37567420)
- [lard co-treated with the compound co-treated with Dietary Sucrose co-treated with Fructose co-treated with Glucose] results in decreased expression of SEC14L3 mRNA (PMID 37567420)
- [lard co-treated with the compound co-treated with Dietary Sucrose co-treated with Fructose co-treated with Glucose] results in decreased expression of SEC14L4 mRNA (PMID 37567420)
- [lard co-treated with the compound co-treated with Dietary Sucrose co-treated with Fructose co-treated with Glucose] results in increased expression of SERPINA1A mRNA (PMID 37567420)
- [lard co-treated with the compound co-treated with Dietary Sucrose co-treated with Fructose co-treated with Glucose co-treated with Glyphosate] results in increased expression of SERPINA3F mRNA (PMID 37567420)
- [lard co-treated with the compound co-treated with Dietary Sucrose co-treated with Fructose co-treated with Glucose] results in increased expression of SERPINA3N mRNA (PMID 37567420)
- [lard co-treated with the compound co-treated with Dietary Sucrose co-treated with Fructose co-treated with Glucose co-treated with Herbicides] results in decreased expression of SERPINC1 mRNA (PMID 37567420)
- [lard co-treated with the compound co-treated with Dietary Sucrose co-treated with Fructose co-treated with Glucose] results in increased expression of SERPINC1 mRNA (PMID 37567420)
- [lard co-treated with the compound co-treated with Dietary Sucrose co-treated with Fructose co-treated with Glucose] results in increased expression of SERPINF1 mRNA (PMID 37567420)
- [lard co-treated with the compound co-treated with Dietary Sucrose co-treated with Fructose co-treated with Glucose] results in increased expression of SFRP2 mRNA (PMID 37567420)
- [lard co-treated with the compound co-treated with Dietary Sucrose co-treated with Fructose co-treated with Glucose co-treated with Herbicides] results in increased expression of SHC3 mRNA (PMID 37567420)
- [lard co-treated with the compound co-treated with Dietary Sucrose co-treated with Fructose co-treated with Glucose] results in decreased expression of SHC3 mRNA (PMID 37567420)
- [lard co-treated with the compound co-treated with Dietary Sucrose co-treated with Fructose co-treated with Glucose] results in increased expression of SHCBP1L mRNA (PMID 37567420)
- [lard co-treated with the compound co-treated with Dietary Sucrose co-treated with Fructose co-treated with Glucose] results in increased expression of SHISAL1 mRNA (PMID 37567420)
- [lard co-treated with the compound co-treated with Dietary Sucrose co-treated with Fructose co-treated with Glucose] results in increased expression of SIGLEC1 mRNA (PMID 37567420)
- [lard co-treated with the compound co-treated with Dietary Sucrose co-treated with Fructose co-treated with Glucose co-treated with 2,4-Dichlorophenoxyacetic Acid] results in decreased expression of SIK1 mRNA (PMID 37567420)
- [lard co-treated with the compound co-treated with Dietary Sucrose co-treated with Fructose co-treated with Glucose] results in decreased expression of SIT1 mRNA (PMID 37567420)
- [lard co-treated with the compound co-treated with Dietary Sucrose co-treated with Fructose co-treated with Glucose] results in decreased expression of SLAMF1 mRNA (PMID 37567420)
- [lard co-treated with the compound co-treated with Dietary Sucrose co-treated with Fructose co-treated with Glucose co-treated with Glyphosate] results in increased expression of SLAMF8 mRNA (PMID 37567420)
- [lard co-treated with the compound co-treated with Dietary Sucrose co-treated with Fructose co-treated with Glucose] results in increased expression of SLC16A14 mRNA (PMID 37567420)
- [lard co-treated with the compound co-treated with Dietary Sucrose co-treated with Fructose co-treated with Glucose] results in decreased expression of SLC17A2 mRNA (PMID 37567420)
- [lard co-treated with the compound co-treated with Dietary Sucrose co-treated with Fructose co-treated with Glucose co-treated with Herbicides] results in increased expression of SLC17A8 mRNA (PMID 37567420)
- [lard co-treated with the compound co-treated with Dietary Sucrose co-treated with Fructose co-treated with Glucose] results in decreased expression of SLC17A8 mRNA (PMID 37567420)
- [lard co-treated with the compound co-treated with Dietary Sucrose co-treated with Fructose co-treated with Glucose] results in decreased expression of SLC22A19 mRNA (PMID 37567420)
- [lard co-treated with the compound co-treated with Dietary Sucrose co-treated with Fructose co-treated with Glucose] results in decreased expression of SLC22A26 mRNA (PMID 37567420)
- [lard co-treated with the compound co-treated with Dietary Sucrose co-treated with Fructose co-treated with Glucose co-treated with 2,4-Dichlorophenoxyacetic Acid] results in decreased expression of SLC22A3 mRNA (PMID 37567420)
- [lard co-treated with the compound co-treated with Dietary Sucrose co-treated with Fructose co-treated with Glucose] results in decreased expression of SLC22A7 mRNA (PMID 37567420)
- [lard co-treated with the compound co-treated with Dietary Sucrose co-treated with Fructose co-treated with Glucose co-treated with 2,4-Dichlorophenoxyacetic Acid] results in decreased expression of SLC26A3 mRNA (PMID 37567420)
- [lard co-treated with the compound co-treated with Dietary Sucrose co-treated with Fructose co-treated with Glucose] results in increased expression of SLC26A6 mRNA (PMID 37567420)
- [lard co-treated with the compound co-treated with Dietary Sucrose co-treated with Fructose co-treated with Glucose co-treated with Glyphosate] results in decreased expression of SLC38A11 mRNA (PMID 37567420)
- [lard co-treated with the compound co-treated with Dietary Sucrose co-treated with Fructose co-treated with Glucose] results in decreased expression of SLC38A4 mRNA (PMID 37567420)
- [lard co-treated with the compound co-treated with Dietary Sucrose co-treated with Fructose co-treated with Glucose] results in decreased expression of SLC47A2 mRNA (PMID 37567420)
- [lard co-treated with the compound co-treated with Dietary Sucrose co-treated with Fructose co-treated with Glucose] results in increased expression of SLC5A10 mRNA (PMID 37567420)
- [lard co-treated with the compound co-treated with Dietary Sucrose co-treated with Fructose co-treated with Glucose] results in decreased expression of SLC5A4A mRNA (PMID 37567420)
- [lard co-treated with the compound co-treated with Dietary Sucrose co-treated with Fructose co-treated with Glucose] results in increased expression of SLC5A7 mRNA (PMID 37567420)
- [lard co-treated with the compound co-treated with Dietary Sucrose co-treated with Fructose co-treated with Glucose] results in increased expression of SLC6A7 mRNA (PMID 37567420)
- [lard co-treated with the compound co-treated with Dietary Sucrose co-treated with Fructose co-treated with Glucose] results in increased expression of SLC7A10 mRNA (PMID 37567420)
- [lard co-treated with the compound co-treated with Dietary Sucrose co-treated with Fructose co-treated with Glucose] results in increased expression of SLC7A12 mRNA (PMID 37567420)
- [lard co-treated with the compound co-treated with Dietary Sucrose co-treated with Fructose co-treated with Glucose] results in decreased expression of SLCO1A1 mRNA (PMID 37567420)
- [lard co-treated with the compound co-treated with Dietary Sucrose co-treated with Fructose co-treated with Glucose co-treated with Glyphosate] results in increased expression of SLFN9 mRNA (PMID 37567420)
- [lard co-treated with the compound co-treated with Dietary Sucrose co-treated with Fructose co-treated with Glucose] results in decreased expression of SLFNL1 mRNA (PMID 37567420)
- [lard co-treated with the compound co-treated with Dietary Sucrose co-treated with Fructose co-treated with Glucose] results in decreased expression of SLITRK6 mRNA (PMID 37567420)
- [lard co-treated with the compound co-treated with Dietary Sucrose co-treated with Fructose co-treated with Glucose co-treated with 2,4-Dichlorophenoxyacetic Acid] results in increased expression of SMGC mRNA (PMID 37567420)
- [lard co-treated with the compound co-treated with Dietary Sucrose co-treated with Fructose co-treated with Glucose] results in decreased expression of SMGC mRNA (PMID 37567420)
- [lard co-treated with the compound co-treated with Dietary Sucrose co-treated with Fructose co-treated with Glucose] results in decreased expression of SNAI3 mRNA (PMID 37567420)
- [lard co-treated with the compound co-treated with Dietary Sucrose co-treated with Fructose co-treated with Glucose] results in increased expression of SNHG7OS mRNA (PMID 37567420)

Compound: Cholesterol, Dietary (MeSH D002791)
